Curated chemical-gene interactions, Comparative Toxicogenomics Database
Organism: Mus musculus

The compound results in increased activity of protein:
- Gck (PMID 31974165)

Effects on cell and tissue processes:
- Metformin inhibits the reaction [the compound results in increased glucose 6-phosphate metabolic process], in Liver, Hepatocytes, Cells, Cultured (PMID 31974165)
- Metformin inhibits the reaction [[the compound results in increased glucose 6-phosphate metabolic process] which results in increased abundance of Glucose-6-Phosphate], in Liver, Hepatocytes, Cells, Cultured (PMID 31974165)
- the compound results in increased glucose 6-phosphate metabolic process, in Liver, Hepatocytes, Cells, Cultured (PMID 31974165)
- [the compound results in increased glucose 6-phosphate metabolic process] which results in increased abundance of Glucose-6-Phosphate, in Liver, Hepatocytes, Cells, Cultured (PMID 31974165)
- Metformin promotes the reaction [the compound results in increased glyceraldehyde-3-phosphate metabolic process], in Liver, Hepatocytes, Cells, Cultured (PMID 31974165)
- Metformin promotes the reaction [[the compound results in increased glyceraldehyde-3-phosphate metabolic process] which results in increased abundance of Glyceraldehyde 3-Phosphate metabolite], in Liver, Hepatocytes, Cells, Cultured (PMID 31974165)
- the compound results in increased glyceraldehyde-3-phosphate metabolic process, in Liver, Hepatocytes, Cells, Cultured (PMID 31974165)
- [the compound results in increased glyceraldehyde-3-phosphate metabolic process] which results in increased abundance of Glyceraldehyde 3-Phosphate metabolite, in Liver, Hepatocytes, Cells, Cultured (PMID 31974165)
- Metformin promotes the reaction [the compound results in increased glycolytic process through fructose-6-phosphate], in Liver, Hepatocytes, Cells, Cultured (PMID 31974165)
- the compound results in increased glycolytic process through fructose-6-phosphate, in Liver, Hepatocytes, Cells, Cultured (PMID 31974165)
- the compound results in increased glycolytic process through glucose-6-phosphate, in Liver, Hepatocytes, Cells, Cultured (PMID 31974165)

Compound: RO-28-0450 (MeSH C476008)
